Relations between molecules in a Homo sapiens pathway from INOH.
These relations were computed from reaction records, so a cited paper may support only one of the underlying steps. Where INOH names a whole class, such as kinases, every member is listed, tested or not.

GTP affects ARAF [PMID 7758431, 11399424, 12461567, 15220003, 15221855, 15541651 and 5 more]; BRAF [PMID 1386920, 7758431, 8073291, 8601312, 9560161, 10976102 and 27 more]; RAF1 [PMID 1386920, 1639773, 1708096, 1990291, 1996324, 7758431 and 48 more].
HRAS changes the state of ARAF [PMID 7758431, 11399424, 12461567, 15220003, 15221855, 15541651 and 5 more]; BRAF [PMID 1386920, 7758431, 8073291, 8601312, 9560161, 11278445 and 39 more]; RAF1 [PMID 1386920, 1639773, 1708096, 1990291, 1996324, 7758431 and 49 more].
Each of KRAS, NRAS changes the state of ARAF [PMID 7758431, 11399424, 12461567, 15220003, 15221855, 15541651 and 5 more]; BRAF [PMID 1386920, 7758431, 8073291, 8601312, 9560161, 11278445 and 39 more]; RAF1 [PMID 1386920, 1639773, 1708096, 1990291, 1996324, 7758431 and 45 more].
SOS1 changes the state of HRAS [PMID 1371879, 1377053, 1379346, 1460037, 1532814, 1549362 and 261 more]; KRAS [PMID 1371879, 1377053, 1460037, 1532814, 1569084, 1604323 and 153 more]; NRAS [PMID 1371879, 1377053, 1460037, 1532814, 1569084, 1604323 and 150 more].
SOS2 changes the state of HRAS [PMID 7513258, 7629138, 7731718, 8387483, 8479541, 8490966 and 25 more]; KRAS, NRAS [PMID 10446041, 11399424, 12461567, 15082862, 15110798, 15179030 and 10 more].
Found in complexes with one another: GRB2, SOS1 [PMID 8112292, 9489702, 9716598, 11071869, 11377828, 11777939 and 6 more].
Found in complexes with one another: GRB2, SOS2 [PMID 11377828, 15220003, 15689573, 16621671, 16998536, 17097148 and 1 more].

Genes (9): ARAF, BRAF, GRB2, HRAS, KRAS, NRAS, RAF1, SOS1, SOS2
Small molecules (1): GTP

Pathway: Raf activation signaling (through Grb2 and Sos) ( CD4 T cell receptor signaling )